A KEGG organism pathway
Organism: Homo sapiens (human) (Eukaryotes > Animals > Mammals > Primates)

Interactions and regulation
* Key: -> activation, -| inhibition, => induced expression, =| repressed expression, --- binding, -+- dissociation, ..> indirect effect, -/- lost interaction, ... state change.
* RORA/RORB/RORC is linked to NFIL3, BMAL1 and CRY1/CRY2 (relation type not given)
* CREB1 is linked to PER1/PER3/PER2 (relation type not given)
* NR1D1/NR1D2 is linked to NFIL3, BMAL1 and CRY1/CRY2 (relation type not given)
* NFIL3 is linked to RORA/RORB/RORC, NR1D1/NR1D2 and PER1/PER3/PER2 (relation type not given)
* BHLHE41/BHLHE40 is linked to BMAL1 (relation type not given)
* DBP is linked to RORA/RORB/RORC, NR1D1/NR1D2 and PER1/PER3/PER2 (relation type not given)
* The complex of CRY1/CRY2 + PER2 + CSNK1D/CSNK1E/TPTEP2-CSNK1E is linked to the complex of BMAL1 + NPAS2/CLOCK (relation type not given)
* The complex of BMAL1 + NPAS2/CLOCK is linked to CRY1/CRY2, PER1/PER3/PER2, BHLHE41/BHLHE40, DBP and NR1D1/NR1D2 (relation type not given)
* CSNK1D/CSNK1E/TPTEP2-CSNK1E is linked to PER1/PER3/PER2 (relation type not given)
* The complex of SKP1/CUL1/RBX1 + FBXW11/BTRC is linked to PER1/PER3/PER2 (relation type not given)
* SKP1/CUL1/RBX1 is linked to CRY1/CRY2 (relation type not given)
* The complex of SKP1/CUL1/RBX1 + FBXL3 is linked to CRY1/CRY2 (relation type not given)
* PRKAG2 group (PRKAG2, PRKAG3, PRKAA1, PRKAA2, PRKAB1, PRKAB2, PRKAG1) is linked to CRY1/CRY2 (relation type not given)

Genes
* TPTEP2-CSNK1E (102800317): TPTEP2-CSNK1E readthrough [K08960; EC 2.7.11.1]
* CREB1 (1385): cAMP responsive element binding protein 1 [K05870]
* CRY1 (1407): cryptochrome circadian regulator 1 [K02295]
* CRY2 (1408): cryptochrome circadian regulator 2 [K02295]
* CSNK1D (1453): casein kinase 1 delta [K08959; EC 2.7.11.1]
* CSNK1E (1454): casein kinase 1 epsilon [K08960; EC 2.7.11.1]
* DBP (1628): D-box binding PAR bZIP transcription factor [K09056]
* FBXW11 (23291): F-box and WD repeat domain containing 11 [K03362]
* FBXL3 (26224): F-box and leucine rich repeat protein 3 [K10269]
* BMAL1 (406): basic helix-loop-helix ARNT like 1 [K02296]
* NFIL3 (4783): nuclear factor, interleukin 3 regulated [K09059]
* NPAS2 (4862): neuronal PAS domain protein 2 [K09026]
* PRKAG2 (51422): protein kinase AMP-activated non-catalytic subunit gamma 2 [K07200]
* PER1 (5187): period circadian regulator 1 [K21944]
* PRKAG3 (53632): protein kinase AMP-activated non-catalytic subunit gamma 3 [K07200]
* PRKAA1 (5562): protein kinase AMP-activated catalytic subunit alpha 1 [K07198; EC 2.7.11.31]
* PRKAA2 (5563): protein kinase AMP-activated catalytic subunit alpha 2 [K07198; EC 2.7.11.31]
* PRKAB1 (5564): protein kinase AMP-activated non-catalytic subunit beta 1 [K07199]
* PRKAB2 (5565): protein kinase AMP-activated non-catalytic subunit beta 2 [K07199]
* PRKAG1 (5571): protein kinase AMP-activated non-catalytic subunit gamma 1 [K07200]
* RORA (6095): RAR related orphan receptor A [K08532]
* RORB (6096): RAR related orphan receptor B [K08533]
* RORC (6097): RAR related orphan receptor C [K08534]
* SKP1 (6500): S-phase kinase associated protein 1 [K03094]
* BHLHE41 (79365): basic helix-loop-helix family member e41 [K03730]
* CUL1 (8454): cullin 1 [K03347]
* BHLHE40 (8553): basic helix-loop-helix family member e40 [K03729]
* PER3 (8863): period circadian regulator 3 [K21945]
* PER2 (8864): period circadian regulator 2 [K02633]
* BTRC (8945): beta-transducin repeat containing E3 ubiquitin protein ligase [K03362]
* NR1D1 (9572): nuclear receptor subfamily 1 group D member 1 [K03728]
* CLOCK (9575): clock circadian regulator [K02223; EC 2.3.1.48]
* NR1D2 (9975): nuclear receptor subfamily 1 group D member 2 [K08531]
* RBX1 (9978): ring-box 1 [K03868; EC 2.3.2.32]

Compounds on the reference map, across all species
Calcium cation; 3',5'-Cyclic AMP

Name of this pathway: Circadian rhythm - Homo sapiens (human)
KEGG pathway hsa04710
Class: Organismal Systems > Environmental adaptation

Circadian rhythm is an internal biological clock, which enables to sustain an approximately 24-hour rhythm in the absence of environmental cues. In mammals, the circadian clock mechanism consists of cell-autonomous transcription-translation feedback loops that drive rhythmic, 24-hour expression patterns of core clock components. The first negative feedback loop is a rhythmic transcription of period genes (PER1, PER2, and PER3) and chryptochrome genes (CRY1 and CRY2). PER and CRY proteins form a heterodimer, which acts on the CLOCK/BMAL1 heterodimer to repress its own transcription. PER and CRY proteins are phosphorylated by casein kinase epsilon (CKIepsilon), which leads to degradation and restarting of the cycle. The second loop is a positive feedback loop driven by the CLOCK/BMAL1 heterodimer, which initiates transcription of target genes containing E-box cis-regulatory enhancer sequences.

Related pathways
* MAPK signaling pathway; Ubiquitin mediated proteolysis; Circadian entrainment

References
* Takahashi JS. Transcriptional architecture of the mammalian circadian clock. Nat Rev Genet 18:164-179 (2017) doi:10.1038/nrg.2016.150
* Wang S et al. Targeting REV-ERBalpha for therapeutic purposes: promises and challenges. Theranostics 10:4168-4182 (2020) doi:10.7150/thno.43834
* Panda S et al. Circadian rhythms from flies to human. Nature 417:329-35 (2002) doi:10.1038/417329a
* Honma S et al. Dec1 and Dec2 are regulators of the mammalian molecular clock. Nature 419:841-4 (2002) doi:10.1038/nature01123
* Fu L and Lee CC. The circadian clock: pacemaker and tumour suppressor. Nat Rev Cancer 3:350-61 (2003) doi:10.1038/nrc1072
* Schibler U and Sassone-Corsi P. A web of circadian pacemakers. Cell 111:919-22 (2002) doi:10.1016/S0092-8674(02)01225-4
* Takahashi JS et al. The genetics of mammalian circadian order and disorder: implications for physiology and disease. Nat Rev Genet 9:764-75 (2008) doi:10.1038/nrg2430
